TMPRSS6 (transmembrane protease, serine 6)
Signalling relations curated in SPIKE. Organism: Homo sapiens.

- Interacts with: COL1A1 (IP) [PMID 16189514]